MNXR105876: Y+LAT2 Utilized transport

Reaction: L-histidine [side 1] + L-proline [side 2] + Na(+) [side 2] = L-histidine [side 2] + L-proline [side 1] + Na(+) [side 1]
Mass and charge balanced. Transport between compartments.

The same reaction in each source database:
- BiGG r1965 (Y+LAT2 Utilized transport): Sodium [cytosol] + L-Proline [cytosol] + L-Histidine [extracellular] = L-Histidine [cytosol] + Sodium [extracellular] + L-Proline [extracellular]
- VMH r1965: Sodium [extracellular] + L-histidine [cytosol] + L-proline [extracellular] => Sodium [cytosol] + L-histidine [extracellular] + L-proline [cytosol]
